# NEK11
Type: protein
Organism: Homo sapiens
Identifier: Q8NG66
Protein name: Serine/threonine-protein kinase Nek11

Curated causal relations that act on it:
- CHEK1 (Serine/threonine-protein kinase Chk1) up-regulates NEK11 by phosphorylation at Ser273 (SMLNKNPsLRPSAIE).
  Evidence (PMID 19734889; Homo sapiens): We demonstrate that chk1 (checkpoint kinase 1) directly activates nek11 by phosphorylating it on ser 273
- NEK2 (Serine/threonine-protein kinase Nek2) up-regulates NEK11 by phosphorylation.
  Evidence (PMID 15161910; Homo sapiens): Nek2 directly phosphorylated nek11 in the c-terminal non-catalytic region and elevated nek11 kinase activity.
- dabrafenib (chemical) down-regulates the activity of NEK11 by chemical inhibition.
  Evidence (PMID 24720932; in vitro): Dabrafenib is known to inhibit V600E, V600K and V600D BRAF enzymes with in vitro IC50 values of 0.65, 0.5 and 1.84 nM, respectively. Dabrafenib can inhibit wild-type BRAF and CRAF kinases with IC50 values of 3.2 and 5.0 nM. Other kinases (SIK1, NEK111 and LIMK1) can be inhibited by dabrafenib when administered in high concentrations